MNXR196592: (KDO)3-lipid IVA (2->4) 3-deoxy-D-manno-octulosonic acid transferase

Reaction: CMP + 3 H(+) + alpha-Kdo-(2->4)-alpha-Kdo-(2->4)-alpha-Kdo-(2->6)-lipid IVA = alpha-Kdo-(2->4)-alpha-Kdo-(2->6)-lipid IVA (E. coli) + CMP-3-deoxy-alpha-D-manno-octulosonic acid
Mass and charge balanced.
Compounds:
- CMP (MNXM1103302; chebi:60377), C9H12N3O8P, charge -2, SMILES NC1=NC(=O)N([C@@H]2O[C@H](COP(=O)([O-])[O-])[C@@H](O)[C@H]2O)C=C1
- H(+) (MNXM1; mnx:PROTON), H, charge 1, SMILES [H+]
- alpha-Kdo-(2->4)-alpha-Kdo-(2->4)-alpha-Kdo-(2->6)-lipid IVA (MNXM3761; chebi:60367), C92H159N2O44P2, charge -7, SMILES CCCCCCCCCCC[C@@H](O)CC(=O)N[C@H]1[C@H](OC[C@H]2O[C@H](OP(=O)([O-])[O-])[C@H](NC(=O)C[C@H](O)CCCCCCCCCCC)[C@@H](OC(=O)C[C@H](O)CCCCCCCCCCC)[C@@H]2O)O[C@H](CO[C@]2(C(=O)[O-])C[C@@H](O[C@]3(C(=O)[O-])C[C@@H](O[C@]4(C(=O)[O-])C[C@@H](O)[C@@H](O)[C@@H]([C@H](O)CO)O4)[C@@H](O)[C@@H]([C@H](O)CO)O3)[C@@H](O)[C@@H]([C@H](O)CO)O2)[C@@H](OP(=O)([O-])[O-])[C@@H]1OC(=O)C[C@H](O)CCCCCCCCCCC
- alpha-Kdo-(2->4)-alpha-Kdo-(2->6)-lipid IVA (E. coli) (MNXM1104740; chebi:60365), C84H148N2O37P2, charge -6, SMILES CCCCCCCCCCC[C@@H](O)CC(=O)N[C@H]1[C@H](OC[C@H]2O[C@H](OP(=O)([O-])[O-])[C@H](NC(=O)C[C@H](O)CCCCCCCCCCC)[C@@H](OC(=O)C[C@H](O)CCCCCCCCCCC)[C@@H]2O)O[C@H](CO[C@]2(C(=O)[O-])C[C@@H](O[C@]3(C(=O)[O-])C[C@@H](O)[C@@H](O)[C@@H]([C@H](O)CO)O3)[C@@H](O)[C@@H]([C@H](O)CO)O2)[C@@H](OP(=O)([O-])[O-])[C@@H]1OC(=O)C[C@H](O)CCCCCCCCCCC
- CMP-3-deoxy-alpha-D-manno-octulosonic acid (MNXM1364524; chebi:18014), C17H26N3O15P, charge 0, SMILES NC1=NC(=O)N([C@@H]2O[C@H](COP(=O)(O)O[C@]3(C(=O)O)C[C@@H](O)[C@@H](O)[C@@H]([C@H](O)CO)O3)[C@@H](O)[C@H]2O)C=C1
EC numbers: 2.4.99.15 ((Kdo)3-lipid IVA (2-4) 3-deoxy-D-manno-octulosonic acid transferase)

The same reaction in each source database:
- MetaCyc RXN-11326 ((KDO)3-lipid IVA (2->4) 3-deoxy-D-manno-octulosonic acid transferase): CMP-3-deoxy-beta-D-manno-octulosonate + alpha-Kdo-(2->4)-alpha-Kdo-(2->6)-lipid IVA (E. coli) => alpha-Kdo-(2->4)-alpha-Kdo-(2->4)-alpha-Kdo-(2->6)-lipid IVA + CMP + H+
